Lipopolysaccharides (part 19 of 46)
Homo sapiens, Comparative Toxicogenomics Database, MeSH D008070

- KN 62 inhibits the reaction [[Lipopolysaccharides co-treated with Adenosine Triphosphate] results in increased cleavage of IL1B protein] (PMID 26586371)
- Lipofundin inhibits the reaction [Lipopolysaccharides results in increased expression of IL1B mRNA] (PMID 16804125)
- Lipofundin inhibits the reaction [Lipopolysaccharides results in increased expression of IL1B protein] (PMID 16804125)
- [Lipopolysaccharides co-treated with Adenosine Triphosphate] results in increased cleavage of and results in increased secretion of IL1B protein (PMID 18604214, 38135199)
- [Lipopolysaccharides co-treated with Adenosine Triphosphate] results in increased cleavage of IL1B protein (PMID 26586371)
- [Lipopolysaccharides co-treated with Adenosine Triphosphate] results in increased expression of and results in increased cleavage of and results in increased secretion of IL1B protein (PMID 26431797)
- [Lipopolysaccharides co-treated with Adenosine Triphosphate] results in increased expression of and results in increased secretion of IL1B protein (PMID 24149798)
- [Lipopolysaccharides co-treated with Adenosine Triphosphate] results in increased expression of IL1B mRNA (PMID 24149798, 26431797, 36847822)
- [Lipopolysaccharides co-treated with Adenosine Triphosphate] results in increased expression of IL1B protein (PMID 34217685)
- [Lipopolysaccharides co-treated with Adenosine Triphosphate] results in increased secretion of IL1B protein (PMID 24149798, 31993881, 33579316)
- [Lipopolysaccharides co-treated with Alum Compounds] results in increased cleavage of and results in increased secretion of IL1B protein (PMID 18604214)
- [Lipopolysaccharides co-treated with [Aluminum Hydroxide co-treated with Magnesium Hydroxide]] results in increased cleavage of and results in increased secretion of IL1B protein (PMID 18604214)
- [Lipopolysaccharides co-treated with Bee Venoms] affects the expression of IL1B mRNA (PMID 25561937)
- [Lipopolysaccharides co-treated with IL1B protein co-treated with TNF protein] results in increased abundance of Dinoprostone (PMID 12743569)
- [Lipopolysaccharides co-treated with IL1B protein co-treated with TNF protein] results in increased abundance of Prostaglandin D2 (PMID 12743569)
- [Lipopolysaccharides co-treated with IL1B protein co-treated with TNF protein] results in increased expression of PTGS2 mRNA (PMID 12743569)
- [Lipopolysaccharides co-treated with IL1B protein co-treated with TNF protein] results in increased expression of PTGS2 protein (PMID 12743569)
- [Lipopolysaccharides co-treated with nickel chloride] results in increased secretion of IL1B protein (PMID 24158569)
- [Lipopolysaccharides co-treated with Nicotine] results in increased expression of IL1B mRNA (PMID 23199342)
- [Lipopolysaccharides co-treated with Particulate Matter] results in decreased expression of IL1B protein (PMID 22345648)
- [Lipopolysaccharides co-treated with Silicon Dioxide] results in increased cleavage of and results in increased secretion of IL1B protein (PMID 18604214)
- [Lipopolysaccharides co-treated with Silicon Dioxide] results in increased secretion of IL1B protein (PMID 30414920)
- [Lipopolysaccharides co-treated with Tetradecanoylphorbol Acetate] results in increased expression of IL1B mRNA (PMID 9122163)
- [Lipopolysaccharides co-treated with Tetradecanoylphorbol Acetate] results in increased secretion of IL1B protein (PMID 21807015)
- [Lipopolysaccharides co-treated with Tobacco Smoke Pollution analog] results in increased expression of IL1B mRNA (PMID 25561937)
- [Lipopolysaccharides co-treated with Uric Acid] results in increased cleavage of and results in increased secretion of IL1B protein (PMID 18604214)
- [Lipopolysaccharides co-treated with Uric Acid] results in increased expression of IL1B protein (PMID 26296894)
- [Lipopolysaccharides co-treated with Vehicle Emissions] results in decreased expression of IL1B protein (PMID 22345648)
- Lipopolysaccharides inhibits the reaction [swietenine inhibits the reaction [Glucose results in increased expression of IL1B protein]] (PMID 36066211)
- Lipopolysaccharides promotes the reaction [Acrolein results in increased expression of IL1B mRNA] (PMID 36055550)
- Lipopolysaccharides promotes the reaction [Acrolein results in increased expression of IL1B protein] (PMID 36055550)
- Lipopolysaccharides promotes the reaction [Coal Tar results in increased expression of IL1B mRNA] (PMID 30698909)
- Lipopolysaccharides promotes the reaction [Glucose results in increased expression of IL1B protein] (PMID 36066211)
- Lipopolysaccharides promotes the reaction [Nanotubes, Carbon results in increased expression of IL1B protein] (PMID 27475286)
- Lipopolysaccharides promotes the reaction [Silver results in increased secretion of IL1B protein] (PMID 26968431)
- Lipopolysaccharides promotes the reaction [Tetrachlorodibenzodioxin results in increased expression of IL1B mRNA] (PMID 27783115)
- [Lipopolysaccharides results in decreased activity of TLR4 protein] inhibits the reaction [[Hyaluronic Acid metabolite binds to Acetates] which results in increased secretion of IL1B protein] (PMID 25053413)
- Lipopolysaccharides results in increased expression of and results in increased cleavage of and results in increased secretion of IL1B protein (PMID 26431797)
- Lipopolysaccharides results in increased expression of and results in increased secretion of IL1B protein (PMID 10328874, 17509409, 21035309)
- Luteolin inhibits the reaction [[Lipopolysaccharides co-treated with Adenosine Triphosphate] results in increased expression of IL1B protein] (PMID 34217685)
- malvidin inhibits the reaction [[Lipopolysaccharides co-treated with Adenosine Triphosphate] results in increased cleavage of and results in increased secretion of IL1B protein] (PMID 38135199)
- mancozeb inhibits the reaction [Lipopolysaccharides results in increased secretion of IL1B protein] (PMID 16112155)
- manoalide inhibits the reaction [Lipopolysaccharides results in increased expression of IL1B protein] (PMID 7575673)
- Menthol inhibits the reaction [[MVK gene mutant form results in increased susceptibility to Lipopolysaccharides] which results in increased expression of IL1B protein] (PMID 20304105)
- Mercuric Chloride inhibits the reaction [Lipopolysaccharides results in increased expression of IL1B mRNA] (PMID 9138684)
- Mercuric Chloride promotes the reaction [Lipopolysaccharides results in increased secretion of IL1B protein] (PMID 20049214)
- Mercury promotes the reaction [Lipopolysaccharides results in increased secretion of IL1B protein] (PMID 20600710)
- Methamphetamine promotes the reaction [Lipopolysaccharides results in increased secretion of IL1B protein] (PMID 19945523)
- Methylmercury Compounds promotes the reaction [Lipopolysaccharides results in increased secretion of IL1B protein] (PMID 20600710)
- MIR152 mRNA affects the reaction [Lipopolysaccharides results in increased expression of IL1B mRNA] (PMID 32583487)
- MIR17 inhibits the reaction [Lipopolysaccharides results in increased secretion of IL1B protein] (PMID 37483096)
- MIR181C inhibits the reaction [Lipopolysaccharides results in increased expression of IL1B protein] (PMID 39358233)
- MitoTEMPO inhibits the reaction [[Cadmium Chloride co-treated with Lipopolysaccharides] results in increased cleavage of IL1B protein] (PMID 26809137)
- monophosphoryl lipid A inhibits the reaction [USP18 protein inhibits the reaction [Lipopolysaccharides results in increased secretion of IL1B protein]] (PMID 33930521)
- [MVK gene mutant form results in increased susceptibility to Lipopolysaccharides] which results in increased expression of IL1B protein (PMID 20304105)
- N-(1-azabicyclo(2.2.2)oct-3-yl)furo(2,3-c)pyridine-5-carboxamide inhibits the reaction [Lipopolysaccharides results in increased expression of IL1B mRNA] (PMID 27766701)
- N-(1-azabicyclo(2.2.2)oct-3-yl)furo(2,3-c)pyridine-5-carboxamide inhibits the reaction [Lipopolysaccharides results in increased expression of IL1B protein] (PMID 27766701)
- [Nanotubes, Carbon co-treated with Lipopolysaccharides] results in increased secretion of IL1B protein (PMID 25216247)
- NFKBIA protein inhibits the reaction [Lipopolysaccharides results in increased expression of IL1B protein] (PMID 10072544)
- [nickel chloride co-treated with Lipopolysaccharides] results in increased secretion of IL1B protein (PMID 18437699)
- Nicotine inhibits the reaction [Lipopolysaccharides results in increased expression of IL1B mRNA] (PMID 27766701)
- Nicotine inhibits the reaction [Lipopolysaccharides results in increased expression of IL1B protein] (PMID 20943775, 27766701)
- NLRP3 protein affects the reaction [[Acrolein co-treated with Lipopolysaccharides] results in increased expression of IL1B protein] (PMID 30205151)
- NLRP3 protein inhibits the reaction [PRKAA1 protein inhibits the reaction [Lipopolysaccharides results in increased secretion of IL1B protein]] (PMID 35331853)
- NLRP3 protein promotes the reaction [[Cadmium Chloride co-treated with Lipopolysaccharides] results in increased cleavage of IL1B protein] (PMID 26809137)
- NLRP3 protein promotes the reaction [Lipopolysaccharides results in increased secretion of IL1B protein] (PMID 34791735)
- oxybutynin inhibits the reaction [Lipopolysaccharides results in increased expression of IL1B mRNA] (PMID 38009396)
- oxybutynin inhibits the reaction [Lipopolysaccharides results in increased expression of IL1B protein] (PMID 38009396)
- Oxycodone inhibits the reaction [Lipopolysaccharides results in increased expression of IL1B protein] (PMID 39358233)
- Oxycodone inhibits the reaction [PDCD4 protein inhibits the reaction [MIR181C inhibits the reaction [Lipopolysaccharides results in increased expression of IL1B protein]]] (PMID 39358233)
- Oxycodone promotes the reaction [MIR181C inhibits the reaction [Lipopolysaccharides results in increased expression of IL1B protein]] (PMID 39358233)
- Oxygen deficiency promotes the reaction [Lipopolysaccharides results in increased expression of IL1B mRNA] (PMID 40024754)
- Particulate Matter promotes the reaction [Lipopolysaccharides results in increased expression of IL1B protein] (PMID 11737050)
- PDCD4 protein inhibits the reaction [MIR181C inhibits the reaction [Lipopolysaccharides results in increased expression of IL1B protein]] (PMID 39358233)
- phenylbenzoquinone inhibits the reaction [Lipopolysaccharides results in increased expression of IL1B protein] (PMID 31935363)
- pimobendan promotes the reaction [Lipopolysaccharides results in increased expression of IL1B protein] (PMID 9004165)
- Plant Extracts inhibits the reaction [Lipopolysaccharides results in increased expression of IL1B protein] (PMID 21840424)
- Plant Extracts inhibits the reaction [Lipopolysaccharides results in increased secretion of IL1B protein] (PMID 29217270)
- Polymyxin B inhibits the reaction [Lipopolysaccharides results in increased expression of IL1B mRNA] (PMID 14993811)
- Prednisolone inhibits the reaction [Lipopolysaccharides results in increased secretion of IL1B protein] (PMID 9259316)
- PRKAA1 protein inhibits the reaction [Lipopolysaccharides results in increased secretion of IL1B protein] (PMID 35331853)
- PRKAA1 protein promotes the reaction [Berberine inhibits the reaction [Lipopolysaccharides results in increased expression of IL1B mRNA]] (PMID 40010574)
- PRKAA1 protein promotes the reaction [Berberine inhibits the reaction [Lipopolysaccharides results in increased expression of IL1B protein]] (PMID 40010574)
- PRKAA1 protein promotes the reaction [puerarin inhibits the reaction [Lipopolysaccharides results in increased secretion of IL1B protein]] (PMID 35331853)
- PRKAA2 protein promotes the reaction [Berberine inhibits the reaction [Lipopolysaccharides results in increased expression of IL1B mRNA]] (PMID 40010574)
- PRKAA2 protein promotes the reaction [Berberine inhibits the reaction [Lipopolysaccharides results in increased expression of IL1B protein]] (PMID 40010574)
- Propofol inhibits the reaction [Lipopolysaccharides results in increased expression of IL1B mRNA] (PMID 35953652)
- protosappanin A inhibits the reaction [Lipopolysaccharides results in increased secretion of IL1B protein] (PMID 37664926)
- protosappanin B inhibits the reaction [Lipopolysaccharides results in increased expression of IL1B mRNA] (PMID 37664926)
- protosappanin B inhibits the reaction [Lipopolysaccharides results in increased secretion of IL1B protein] (PMID 37664926)
- puerarin inhibits the reaction [Lipopolysaccharides results in increased expression of and results in increased secretion of IL1B protein] (PMID 35331853)
- pyrazolanthrone inhibits the reaction [[Lipopolysaccharides co-treated with Irinotecan] results in increased expression of and results in increased secretion of IL1B protein] (PMID 26431797)
- Quercetin inhibits the reaction [Lipopolysaccharides results in increased secretion of IL1B protein] (PMID 34791735)
- Quercetin inhibits the reaction [NLRP3 protein promotes the reaction [Lipopolysaccharides results in increased secretion of IL1B protein]] (PMID 34791735)
- Quercetin promotes the reaction [Acetylcysteine inhibits the reaction [Lipopolysaccharides results in increased secretion of IL1B protein]] (PMID 34791735)
- REG3A protein inhibits the reaction [daphnetin inhibits the reaction [Lipopolysaccharides results in increased secretion of IL1B protein]] (PMID 37209277)
- RELB protein affects the reaction [Lipopolysaccharides results in increased expression of IL1B mRNA] (PMID 27783115)
- Resveratrol analog inhibits the reaction [Lipopolysaccharides results in increased secretion of IL1B protein] (PMID 26335192)
- Resveratrol inhibits the reaction [[Lipopolysaccharides co-treated with Adenosine Triphosphate] results in increased expression of and results in increased secretion of IL1B protein] (PMID 24149798)
- Resveratrol inhibits the reaction [[Lipopolysaccharides co-treated with Adenosine Triphosphate] results in increased expression of IL1B mRNA] (PMID 24149798)
- Resveratrol inhibits the reaction [[Lipopolysaccharides co-treated with Nicotine] results in increased expression of IL1B mRNA] (PMID 23199342)
- Resveratrol inhibits the reaction [Lipopolysaccharides results in increased expression of IL1B mRNA] (PMID 38437956)
- Resveratrol inhibits the reaction [Lipopolysaccharides results in increased expression of IL1B protein] (PMID 24707119)
- Resveratrol promotes the reaction [[Lipopolysaccharides co-treated with Adenosine Triphosphate] results in increased secretion of IL1B protein] (PMID 24149798)
- Resveratrol promotes the reaction [Lipopolysaccharides results in increased secretion of IL1B protein] (PMID 15135313, 26335192)
- Ribavirin inhibits the reaction [Lipopolysaccharides results in increased secretion of IL1B protein] (PMID 9722937)
- Ribomunyl affects the reaction [Lipopolysaccharides affects the expression of IL1B protein] (PMID 8640151)
- Rotenone promotes the reaction [[Acrolein co-treated with Lipopolysaccharides] results in increased expression of IL1B protein] (PMID 30205151)
- RU24782 inhibits the reaction [Lipopolysaccharides results in increased secretion of IL1B protein] (PMID 9259316)
- RU24858 inhibits the reaction [Lipopolysaccharides results in increased secretion of IL1B protein] (PMID 9259316)
- [S-(1,2-dichlorovinyl)cysteine affects the susceptibility to Lipopolysaccharides] which results in increased expression of IL1B mRNA (PMID 35811015)
- [S-(1,2-dichlorovinyl)cysteine co-treated with Lipopolysaccharides] results in increased expression of IL1B mRNA (PMID 35811015)
- S-(1,2-dichlorovinyl)cysteine inhibits the reaction [Lipopolysaccharides results in increased secretion of IL1B protein] (PMID 35811015)
- SB 203580 inhibits the reaction [Lipopolysaccharides results in increased expression of IL1B protein] (PMID 28629242)
- scalaradial inhibits the reaction [Lipopolysaccharides results in increased expression of IL1B protein] (PMID 7575673)
- SIGIRR protein results in decreased susceptibility to [Lipopolysaccharides results in increased secretion of IL1B protein] (PMID 19948160)
- [Silicon Dioxide co-treated with Lipopolysaccharides] results in increased expression of IL1B mRNA (PMID 30414920)
- Simvastatin promotes the reaction [Lipopolysaccharides results in increased secretion of IL1B protein] (PMID 27377765)
- Sirolimus inhibits the reaction [[Acrolein co-treated with Lipopolysaccharides] results in increased expression of IL1B protein] (PMID 30205151)
- SIRT1 protein inhibits the reaction [[Lipopolysaccharides co-treated with Nicotine] results in increased expression of IL1B mRNA] (PMID 23199342)
- SIRT1 protein inhibits the reaction [[Lipopolysaccharides co-treated with Nicotine] results in increased secretion of IL1B protein] (PMID 23199342)
- SIRT1 protein promotes the reaction [puerarin inhibits the reaction [Lipopolysaccharides results in increased secretion of IL1B protein]] (PMID 35331853)
- SNHG14 mRNA promotes the reaction [Lipopolysaccharides results in increased expression of IL1B protein] (PMID 34529319)
- Sodium Benzoate inhibits the reaction [Lipopolysaccharides results in increased expression of IL1B mRNA] (PMID 36849798)
- Sodium Salicylate inhibits the reaction [Lipopolysaccharides results in increased expression of and results in increased secretion of IL1B protein] (PMID 10328874)
- Sodium Salicylate inhibits the reaction [Lipopolysaccharides results in increased expression of IL1B mRNA] (PMID 10328874)
- [Soot co-treated with Lipopolysaccharides] results in increased secretion of IL1B protein (PMID 25216247)
- Soot inhibits the reaction [Lipopolysaccharides results in increased secretion of IL1B protein] (PMID 25216247)
- [Spironolactone co-treated with Lipopolysaccharides] results in increased expression of IL1B protein (PMID 16528473)
- SR18292 inhibits the reaction [malvidin inhibits the reaction [[Lipopolysaccharides co-treated with Adenosine Triphosphate] results in increased cleavage of and results in increased secretion of IL1B protein]] (PMID 38135199)
- Sulfasalazine inhibits the reaction [Lipopolysaccharides results in increased expression of IL1B mRNA] (PMID 20884048)
- surfactin peptide results in decreased susceptibility to [Lipopolysaccharides results in increased secretion of IL1B protein] (PMID 20833156)
- Telmisartan inhibits the reaction [Lipopolysaccharides results in increased expression of IL1B mRNA] (PMID 22124178)
- Tetrachlorodibenzodioxin promotes the reaction [Lipopolysaccharides results in increased expression of IL1B mRNA] (PMID 27783115)
- TGFBR2 protein affects the reaction [Uric Acid promotes the reaction [Lipopolysaccharides results in increased secretion of IL1B protein]] (PMID 36850003)
- thymoquinone inhibits the reaction [Lipopolysaccharides results in increased expression of IL1B protein] (PMID 31935363)
- Tin Fluorides inhibits the reaction [Lipopolysaccharides results in increased expression of and results in increased secretion of IL1B protein] (PMID 28390203)
- tin protoporphyrin IX inhibits the reaction [Plant Extracts inhibits the reaction [Lipopolysaccharides results in increased expression of IL1B protein]] (PMID 21840424)
- Titanium promotes the reaction [Lipopolysaccharides results in increased secretion of IL1B protein] (PMID 8968517)
- TLR4 protein inhibits the reaction [Apigenin inhibits the reaction [Lipopolysaccharides results in increased expression of IL1B protein]] (PMID 36350155)
- Tolterodine Tartrate inhibits the reaction [Lipopolysaccharides results in increased secretion of IL1B protein] (PMID 37702107)
- Triamcinolone Acetonide inhibits the reaction [Lipopolysaccharides results in increased expression of IL1B protein] (PMID 15337628)
- Tropisetron inhibits the reaction [Lipopolysaccharides results in increased secretion of IL1B protein] (PMID 24374478)
- TRPM7 protein inhibits the reaction [MIR17 inhibits the reaction [Lipopolysaccharides results in increased secretion of IL1B protein]] (PMID 37483096)
- tyrosyl-valyl-alanyl-aspartic acid fluoromethyl ketone analog inhibits the reaction [[Cadmium Chloride co-treated with Lipopolysaccharides] results in increased cleavage of IL1B protein] (PMID 26809137)
- tyrosyl-valyl-alanyl-aspartic acid fluoromethyl ketone analog inhibits the reaction [[Lipopolysaccharides co-treated with Silicon Dioxide] results in increased secretion of IL1B protein] (PMID 30414920)
- tyrosyl-valyl-alanyl-aspartic acid fluoromethyl ketone analog inhibits the reaction [Lipopolysaccharides results in increased secretion of IL1B protein] (PMID 30414920)
- tyrosyl-valyl-alanyl-aspartic acid fluoromethyl ketone inhibits the reaction [Lipopolysaccharides results in increased secretion of IL1B protein] (PMID 24760326)
- ubiquinone-O inhibits the reaction [[Lipopolysaccharides co-treated with Adenosine Triphosphate] results in increased expression of IL1B mRNA] (PMID 36847822)
- [Uric Acid co-treated with TGFB1 protein] promotes the reaction [Lipopolysaccharides results in increased secretion of IL1B protein] (PMID 36850003)
- Uric Acid promotes the reaction [Lipopolysaccharides results in increased secretion of IL1B protein] (PMID 36850003)
- [usnic acid co-treated with Lipopolysaccharides] results in decreased expression of IL1B mRNA (PMID 22777745)
- USP18 protein inhibits the reaction [Lipopolysaccharides results in increased secretion of IL1B protein] (PMID 33930521)
- Vehicle Emissions promotes the reaction [Lipopolysaccharides results in increased expression of IL1B protein] (PMID 11737050)
- VX-745 inhibits the reaction [Lipopolysaccharides results in increased expression of IL1B protein] (PMID 28629242)
- withaferin A inhibits the reaction [Lipopolysaccharides results in increased secretion of IL1B protein] (PMID 37467946)
- zinc chloride inhibits the reaction [Lipopolysaccharides results in increased expression of IL1B mRNA] (PMID 9138684)
- [Zinc co-treated with Lipopolysaccharides] results in increased expression of IL1B mRNA (PMID 16434472)
- Zinc inhibits the reaction [Lipopolysaccharides results in increased expression of and results in increased secretion of IL1B protein] (PMID 21035309)
- Zinc inhibits the reaction [Lipopolysaccharides results in increased expression of IL1B mRNA] (PMID 15451058, 18674741)
- Zinc Oxide analog inhibits the reaction [Lipopolysaccharides results in increased expression of IL1B protein] (PMID 24631018)
- zinc protoporphyrin inhibits the reaction [Cilostazol inhibits the reaction [Lipopolysaccharides results in increased expression of IL1B protein]] (PMID 20131233)
- zinc protoporphyrin inhibits the reaction [cobaltiprotoporphyrin inhibits the reaction [Lipopolysaccharides results in increased expression of IL1B protein]] (PMID 20131233)
- Ziram inhibits the reaction [Lipopolysaccharides results in increased secretion of IL1B protein] (PMID 32712770)
- Triclosan inhibits the reaction [Lipopolysaccharides results in increased expression of IL1F10 mRNA] (PMID 20507366)
- [S-(1,2-dichlorovinyl)cysteine affects the susceptibility to Lipopolysaccharides] which results in increased expression of IL1R1 mRNA (PMID 35811015)
- [Acetaminophen co-treated with Lipopolysaccharides] results in decreased expression of IL1R2 mRNA (PMID 31059760)
- [Acetaminophen co-treated with Lipopolysaccharides] results in decreased expression of IL1RAP mRNA (PMID 31059760)
- [S-(1,2-dichlorovinyl)cysteine affects the susceptibility to Lipopolysaccharides] which results in increased expression of IL1RAP mRNA (PMID 35811015)
- 2-(5-benzo(1,3)dioxol-5-yl-2-tert-butyl-3H-imidazol-4-yl)-6-methylpyridine hydrochloride inhibits the reaction [Uric Acid inhibits the reaction [Lipopolysaccharides results in increased secretion of IL1RN protein]] (PMID 36850003)
- 2'-hydroxyflavanone inhibits the reaction [Lipopolysaccharides results in increased secretion of IL1RN protein] (PMID 32800949)
- [Acetaminophen co-treated with Lipopolysaccharides] affects the expression of IL1RN mRNA (PMID 31059760)
- apigenin-6,8-di-C-glycopyranoside promotes the reaction [Lipopolysaccharides results in increased expression of IL1RN protein] (PMID 29567563)
- coagulin-L inhibits the reaction [Lipopolysaccharides results in increased expression of IL1RN protein] (PMID 27568862)
- Dexamethasone inhibits the reaction [Lipopolysaccharides results in increased expression of IL1RN protein] (PMID 27568862)
- IL4 protein promotes the reaction [Lipopolysaccharides results in increased expression of IL1RN protein] (PMID 8777273)
- Lipopolysaccharides inhibits the reaction [Diclofenac results in increased secretion of IL1RN protein] (PMID 9491209)
- Mercuric Chloride inhibits the reaction [Lipopolysaccharides results in increased secretion of IL1RN protein] (PMID 20049214)
- NFKBIA protein inhibits the reaction [Lipopolysaccharides results in increased expression of IL1RN protein] (PMID 10072544)
- Phloretin inhibits the reaction [Lipopolysaccharides results in increased expression of IL1RN protein] (PMID 24707119)
- Resveratrol inhibits the reaction [Lipopolysaccharides results in increased expression of IL1RN protein] (PMID 24707119)
- retinol palmitate inhibits the reaction [Lipopolysaccharides results in increased secretion of IL1RN protein] (PMID 17377406)
- Silymarin inhibits the reaction [Lipopolysaccharides results in increased expression of IL1RN protein] (PMID 24707119)
- TGFBR2 protein affects the reaction [Uric Acid inhibits the reaction [Lipopolysaccharides results in increased secretion of IL1RN protein]] (PMID 36850003)
- Uric Acid inhibits the reaction [Lipopolysaccharides results in increased secretion of IL1RN protein] (PMID 36850003)
- [Lipopolysaccharides co-treated with Tetradecanoylphorbol Acetate] results in increased expression of IL2 protein (PMID 17051331)
- Lipopolysaccharides results in increased expression of and results in increased secretion of IL2 protein (PMID 28390203)
- [nickel chloride co-treated with Lipopolysaccharides] results in increased secretion of IL2 protein (PMID 18437699)
- Ribavirin promotes the reaction [Lipopolysaccharides results in increased secretion of IL2 protein] (PMID 9722937)
- sodium bisulfide inhibits the reaction [Lipopolysaccharides results in increased expression of IL2 mRNA] (PMID 29128401)
- sodium bisulfide inhibits the reaction [Lipopolysaccharides results in increased expression of IL2 protein] (PMID 29128401)
- Spironolactone inhibits the reaction [[Tetradecanoylphorbol Acetate co-treated with Lipopolysaccharides] results in increased expression of IL2 protein] (PMID 17051331)
- Sulfasalazine inhibits the reaction [[Tetradecanoylphorbol Acetate co-treated with Lipopolysaccharides] results in increased expression of IL2 protein] (PMID 17051331)
- Tin Fluorides inhibits the reaction [Lipopolysaccharides results in increased expression of and results in increased secretion of IL2 protein] (PMID 28390203)
- S-(1,2-dichlorovinyl)cysteine inhibits the reaction [Lipopolysaccharides results in increased expression of IL20 mRNA] (PMID 35811015)
- Triclosan inhibits the reaction [Lipopolysaccharides results in increased expression of IL21 mRNA] (PMID 20507366)
- 2-(1'H-indole-3'-carbonyl)thiazole-4-carboxylic acid methyl ester affects the reaction [Lipopolysaccharides affects the expression of IL23A protein] (PMID 24749687)
- 6-formylindolo(3,2-b)carbazole affects the reaction [Lipopolysaccharides affects the expression of IL23A protein] (PMID 24749687)
- [S-(1,2-dichlorovinyl)cysteine co-treated with Lipopolysaccharides] results in increased expression of IL23A mRNA (PMID 35811015)
- S-(1,2-dichlorovinyl)cysteine inhibits the reaction [Lipopolysaccharides results in increased expression of IL23A mRNA] (PMID 35811015)
- S-(1,2-dichlorovinyl)cysteine inhibits the reaction [Lipopolysaccharides results in increased expression of IL24 mRNA] (PMID 35811015)
- Triclosan inhibits the reaction [Lipopolysaccharides results in increased expression of IL25 mRNA] (PMID 20507366)
- S-(1,2-dichlorovinyl)cysteine inhibits the reaction [Lipopolysaccharides results in increased expression of IL27 mRNA] (PMID 35811015)
- [S-(1,2-dichlorovinyl)cysteine affects the susceptibility to Lipopolysaccharides] which results in increased expression of IL2RA mRNA (PMID 35811015)
- [S-(1,2-dichlorovinyl)cysteine co-treated with Lipopolysaccharides] results in decreased expression of IL31RA mRNA (PMID 35811015)
- [Acetaminophen co-treated with Lipopolysaccharides] results in increased expression of IL32 mRNA (PMID 31059760)
- [S-(1,2-dichlorovinyl)cysteine affects the susceptibility to Lipopolysaccharides] which results in increased expression of IL32 mRNA (PMID 35811015)
- [S-(1,2-dichlorovinyl)cysteine co-treated with Lipopolysaccharides] results in increased expression of IL32 mRNA (PMID 35811015)
- [Lipopolysaccharides co-treated with 2,3-bis(4-hydroxyphenyl)-propionitrile] results in increased expression of IL33 protein (PMID 30445053)
- [Lipopolysaccharides co-treated with 4,4',4''-(4-propyl-((1)H)-pyrazole-1,3,5-triyl) tris-phenol] results in increased expression of IL33 protein (PMID 30445053)
- Nicotine promotes the reaction [Lipopolysaccharides results in increased secretion of IL33 protein] (PMID 29673796)
- [S-(1,2-dichlorovinyl)cysteine affects the susceptibility to Lipopolysaccharides] which results in increased expression of IL33 mRNA (PMID 35811015)
- [S-(1,2-dichlorovinyl)cysteine co-treated with Lipopolysaccharides] results in increased expression of IL33 mRNA (PMID 35811015)
- Tobacco Smoke Pollution promotes the reaction [Lipopolysaccharides results in increased secretion of IL33 protein] (PMID 29673796)
- [S-(1,2-dichlorovinyl)cysteine co-treated with Lipopolysaccharides] results in increased expression of IL36A mRNA (PMID 35811015)
